Possible Homo sapiens genes, matched automatically to the figure's text: TP53, BBC3, CDKN2A, MDM2, BAX

Caption: Model for p53 pathway repression by E/R. E/R inhibits p53 by upregulating MDM2 expression, a process that can be reversed by suppressing E/R with short hairpin RNA. Coexisting deletions of CDKN2A, which encodes the MDM2 inhibitor p14ARF, can further consolidate MDM2 expression and the ensuing effects on p53. Disrupting this inappropriate MDM2/p53 interaction with the small molecule inhibitor Nutlin-3 restores p53 function leading to upregulation of p21, BAX and PUMA and consequently arrests the cell cycle and induces apoptosis in E/R-positive cells.
Paper: Blocking ETV6/RUNX1-induced MDM2 overexpression by Nutlin-3 reactivates p53 signaling in childhood leukemia. U Kaindl, et al. Leukemia. 2014 Mar;28(3):600-608. PMC3948158, F6
Pathway figure: Model for p53 pathway repression by E/R
